Dpt (MGI:MGI:1928392)
GO-CAM causal activity model. Organism: Mus musculus.

Annotated activities:
- Dpt has extracellular matrix structural constituent [direct assay: PMID 28844660]
- Dpt acts causally upstream of or within cell adhesion [direct assay: PMID 28844660]
- Dpt acts causally upstream of or within collagen fibril organization [mutant phenotype: PMID 12230512]
- Dpt acts causally upstream of or within negative regulation of cell population proliferation [direct assay: PMID 14980498]
- Dpt acts causally upstream of or within collagen fibril organization (occurs in cornea stroma) [mutant phenotype: PMID 16877395]
Other statements:
- Dpt (located in extracellular matrix) [direct assay: PMID 28844660]